Candidate Homo sapiens genes, from OCR of the figure and alias matching: PRODH2, CP, AGK, CIT, ASL

Caption: Configuration of organellar GS-GOGAT cycles and split-organelle arginine biosynthesis. Pathway diagram of chloroplast nitrate assimilation and mitochondrial urea assimilation. Pathways are colored to indicate nitrate/N-replete upregulation (blue) or N-deplete upregulation (red). Gene name abbreviations can be found in Supplementary Data
Paper: Evolution and regulation of nitrogen flux through compartmentalized metabolic networks in a marine diatom. Sarah R. Smith, et al. Nat Commun. 2019;10:4552. PMC6779911, F6
Pathway figure: Configuration of organellar GS-GOGAT cycles and split-organelle arginine biosynthesis
